Automatic matches of the figure's words to Homo sapiens gene names (unchecked): CYP7A1, MICE, HT

Caption: A) Transcription factors p53 and farnesoid X receptor (FXR) can activate the transcription of small heterodimer partner (SHP) which inhibits 7-α-hydroxylase (Cyp7A1), the first enzyme in the BA synthesis pathway. Liver X receptor (LXR) can activate transcriptionally Cyp7A1 to produce more BA. B) The Western diet (WD) activated transcription of LXR in WT mice in association with increased Cyp7A1 gene expression. Lower p53 expression in p53+/− mice is associated with lower gene expression of SHP. While no difference is seen in FXR and LXR, Cyp7A1 gene expression and BA levels are elevated.
Paper: The Anti-Hypercholesterolemic Effect of Low p53 Expression Protects Vascular Endothelial Function in Mice. Francois Leblond, et al. PLoS One. 2014;9(3):e92394. PMC3960235, F3
Pathway figure: The Anti-Hypercholesterolemic Effect of Low p53 Expression Protects Vascular Endothelial Function in Mice
